Relations of Homo sapiens PHF2P1 in Comparative Toxicogenomics Database, through Pathway Commons

PHF2P1 is affected by benzo[a]pyrene [PMID 27901495]; valproic acid [PMID 29154799].